EC 1.3.1.41: xanthommatin reductase

Reaction catalysed:
- 5,12-dihydroxanthommatin + NAD(+) = xanthommatin + NADH + H(+)
Comments:
- From Drosophila melanogaster.
Class: Oxidoreductases (EC 1.-.-.-) > Acting on the CH-CH group of donors (EC 1.3.-.-) > With NAD(+) or NADP(+) as acceptor (EC 1.3.1.-)
Rhea reactions: 5,12-dihydroxanthommatin + NAD(+) = xanthommatin + NADH + H(+) (RHEA:13417)
